Pathway: nitrate reduction (assimilation)
Organism: Maridesulfovibrio salexigens (strain ATCC 14822 / DSM 2638 / NCIMB 8403 / VKM B-1763) (Desulfovibrio salexigens)

Class: Nitrogen metabolism

Member: Cytochrome c-552, gene nrfA (Desal_0750), UniProt C6BYZ2, EC 1.7.2.2
  6 Fe(III)-[cytochrome c] + NH4(+) + 2 H2O = 6 Fe(II)-[cytochrome c] + nitrite + 8 H(+) [RHEA:13089]
  Cofactors: Ca(2+), heme c
  Location: Periplasm
  Evidence for the pathway: by sequence model
